Type: protein
Organism: Homo sapiens

Curated causal relations that act on it:
1. ETS1 (Protein C-ets-1) increases the expression of [this protein] by transcriptional regulation.
  Evidence (PMID 15001984; Homo sapiens): Sp1 and Ets1 are potent transactivators of the TN-C promoter.
2. SP1 (Transcription factor Sp1) increases the expression of [this protein] by transcriptional regulation.
  Evidence (PMID 15001984; Homo sapiens, fibroblast): Sp1 and Ets1 are potent transactivators of the TN-C promoter.

Regulated entity: TNC
Identifier: P24821
Protein name: Tenascin